Organism: Homo sapiens
Assembly: Heterotetramer

Components:
1. TESC (Calcineurin B homologous protein 3, UniProt Q96BS2), 2 copies
2. SLC9A2 (Sodium/hydrogen exchanger 2, UniProt Q9UBY0), 2 copies

Evidence: biological system reconstruction evidence based on paralogy evidence used in manual assertion (ECO:0005546)
References: PMID 17050540, PMID 34108458

Complex: Sodium/proton exchanger complex, NHE2-CHP3 variant
Complex Portal accession: CPX-26471

Electroneutral ATP-dependent, secondary active transporter present in the basolateral plasma membrane of polarized epithelia where it mediates the exchange of extracellular Na+ for intracellular H+ thus maintaining a neutral intracellular pH and cell volume.

Properties: The SLC9A2 molecules form a symmetrical dimer, linking via a region of their transmembrane domains. The two CHP3 molecules reside at opposite ends of the SCL9A2 dimer. When transitioning between on outward and inward state, the SLC9A2 dimerization domain remains fixed in position while the core domain undergoes up and down movement across the membrane.

Gene Ontology: basolateral plasma membrane (GO:0016323); cation-transporting ATPase complex (GO:0090533); sodium:proton antiporter activity (GO:0015385); intracellular sodium ion homeostasis (GO:0006883); regulation of intracellular pH (GO:0051453)